An enzyme class
Reactions measured:
- NAD+ + D-Galactose <-> NADH + H+ + D-Galactono-1,4-lactone
- NADP+ + D-Galactose <-> H+ + NADPH + D-Galactono-1,4-lactone
- NADP+ + D-Galactose 6-phosphate <-> H+ + NADPH + 6-Phospho-D-galactono-1,5-lactone
- NAD+ + D-Galactose 6-phosphate <-> NADH + H+ + 6-Phospho-D-galactono-1,5-lactone

EC 1.1.1.48, galactose 1-dehydrogenase (SABIO-RK enzyme)
Other names: D-galactose:NAD+ 1-oxidoreductase; D-galactose dehydrogenase; beta-galactose dehydrogenase; NAD+-dependent D-galactose dehydrogenase
Class: Oxidoreductases > Acting on the CH-OH group of donors > With NAD(+) or NADP(+) as acceptor